A compound

Properties
Formula: C20H32O4
Exact mass: 336.2301
Mol weight: 336.46

Reactions
(13E)-(15S)-15-Hydroxy-9-oxoprosta-10,13-dienoate <=> this compound (R04565, EC 5.3.3.9)

Classification
Compounds with biological roles > Lipids > Eicosanoids > Prostaglandins
Lipids > FA  Fatty acyls > FA03 Eicosanoids > FA0301 Prostaglandins

This compound is (13E)-(15S)-15-Hydroxy-9-oxoprosta-11,13-dienoate.
KEGG compound C04686
Also called: Prostaglandin C1

Cross-references
CAS: 35687-86-6
PubChem: 7267
ChEBI: 15546
LIPIDMAPS: LMFA03010160
NIKKAJI: J39.535H
